# Cytochrome P450 2F1 (gene CYP2F1, UniProt P24903, HMDBP01551, locus 19q13.2); also called CYPIIF1

Organism: Homo sapiens
EC: 1.14.14.1
Location: Peripheral membrane protein; Endoplasmic reticulum membrane; Microsome membrane; Peripheral membrane protein (Probable)
General function: Secondary metabolites biosynthesis, transport and catabolism
Specific function: May be involved in the metabolism of various pneumotoxicants including naphthalene. Is able to dealkylate ethoxycoumarin, propoxycoumarin, and pentoxyresorufin but possesses no activity toward ethoxyresorufin and only trace dearylation activity toward benzyloxyresorufin. Bioactivates 3-methylindole (3MI) by dehydrogenation to the putative electrophile 3-methylene-indolenine.
Domains: p450 (PF00067)

## Reactions
RH+reduced flavoprotein + Oxygen = ROH+oxidized flavoprotein + Water (experimental data)

## Associated metabolites
Heme; 3-Methylindole; Androstenedione; Formic acid; Estrone; Estradiol; NADP; NADPH; Testosterone; Linoleic acid; Arachidonic acid; Parathion; Oxygen; Formaldehyde; Caffeine; all-trans-Retinoic acid; Paraxanthine; Valproic acid; Water; 5,6-Epoxy-8,11,14-eicosatrienoic acid; 8,9-Epoxyeicosatrienoic acid; Testosterone sulfate; Hydrogen sulfide; 19-Hydroxyandrost-4-ene-3,17-dione; 7a-Hydroxytestosterone; 19-Oxotestosterone; 6-Hydroxymelatonin; 15(S)-HPETE; 14,15-Epoxy-5,8,11-eicosatrienoic acid; 11,12-Epoxyeicosatrienoic acid; 16(R)-HETE; 11,12,15-THETA; 11H-14,15-EETA; 11,14,15-THETA; 9,10-Epoxyoctadecenoic acid; 12,13-EpOME; Codeine; Citalopram; 15H-11,12-EETA; 19-Oxoandrost-4-ene-3,17-dione; 19-Hydroxytestosterone; 19(S)-HETE; Pentoxyresorufin

## Pathways
Metabolism of xenobiotics by cytochrome P450 (map00980)

## Gene Ontology
Biological process: xenobiotic metabolic process; response to toxin; naphthalene metabolic process; small molecule metabolic process
Cellular component: endoplasmic reticulum membrane
Function: electron carrier activity; iron ion binding; monooxygenase activity; heme binding; oxidoreductase activity; transition metal ion binding; oxygen binding; catalytic activity; binding; ion binding; metal ion binding; cation binding
Molecular function: oxidoreductase activity, acting on paired donors, with incorporation or reduction of molecular oxygen, reduced flavin or flavoprotein as one donor, and incorporation of one atom of oxygen; aromatase activity; heme binding; electron carrier activity; oxygen binding; iron ion binding
Process: oxidation reduction; metabolic process

## References
PMID 1974816, PMID 11827709, PMID 17327131, PMID 8619884, PMID 8558432, PMID 10383923